Pathway figure: Primary molecular mechanism through which NaB inhibits CRC
Paper: Sodium butyrate inhibits colorectal cancer development by reducing M2 macrophage polarization and PD-L1 expression. Bing Han, et al. mSystems. 2025 Dec;10(12). PMC12710303, F7
Candidate Mus musculus genes, from OCR of the figure and alias matching: Tme, Il1, Ccl2, Myd88

Caption: Diagram of the primary molecular mechanism through which NaB inhibits CRC. On the left, butyrate induces a phenotypic shift in macrophages from an M2-like to an M1-like phenotype and downregulates the expression of PD-L1+ macrophages. On the right, the TLR/MyD88 signaling pathway plays a crucial role in the modulation of macrophage polarization. Activated TLR4 binds to MyD88, stimulating the activation of IκB kinase (IKK) and subsequently leading to the activation of the NF-κB signaling pathway. This reversal facilitates the binding of tumor-associated antigens to T cells, leading to T cell activation through antigen-presenting cells. The activated T cells release various cytokines, which recruit macrophages to attack tumor cells, thereby exerting an anticancer effect
